A glycan

Properties:
  Mass: 1541.4 (Asn)
  Composition: (GlcNAc)2 (Man)7 (Asn)1

Name of this glycan: (GlcNAc)2 (Man)7 (Asn)1
KEGG glycan G10680

Cross-references:
  CCSD
  :
  1661
  3867
  7647
  7649
  7652
  12772
  12796
  25140
  43564
  GlyTouCan:
  G68668TB
  JCGGDB:
  JCGG-STR015069
